Reaction: Estrone + H+ + Oxygen + NADH <=> 2-Hydroxyestrone + NAD+ + H2O
KEGG reaction R02354

Equation
Estrone + H+ + Oxygen + NADH <=> 2-Hydroxyestrone + NAD+ + H2O

Compounds
- H2O (C00001, H2O)
- NAD+ (C00003, C21H28N7O14P2)
- NADH (C00004, C21H29N7O14P2)
- Oxygen (C00007, O2)
- H+ (C00080, H)
- Estrone (C00468, C18H22O2)
- 2-Hydroxyestrone (C05298, C18H22O3)

Substrate-product pairs
- NAD+ / NADH (RC00001)
- Estrone / 2-Hydroxyestrone (RC00046)

Pathways
- Steroid hormone biosynthesis (map00140)

Enzymes
- unspecific monooxygenase (EC 1.14.14.1)

Orthologs
- cytochrome P450 family 1 subfamily A1 (CYP1A1, K07408): human CYP1A1

Comment
- NADPH (see R02355)
